Caption: (Scheme 1). (a) Gene therapy illustration. The delivery of QR-siRNA nanoplexes suppress the expression of DARPP-32, EPK, and PP-1 protein which belong to dopaminergic signaling pathway. The reduced activation of this pathway results in less addiction behavior. (b) siRNAs were conjugated to QR by the electrostatic force (QR+) and the carbon-sulfur bond (QRmal).
Paper: Gene Silencing of Human Neuronal Cells for Drug Addiction Therapy using Anisotropic Nanocrystals. Wing-Cheung Law, et al. Theranostics. 2012;2(7):695-704. PMC3418925, F1
Pathway figure: (Scheme 1)
